Calcium signaling in the CD4+ TCR pathway

Organism: Homo sapiens
Source: NCI-Nature Pathway Interaction Database tcrcalciumpathway

Steps (the source gives no order; links and order are inferred where one step's product is used by another):

Reaction 1: Complex assembly
Equation: Ca2+ [cytoplasm] + CaM -> CaM/Ca2+ {active, form 1}
Where:
  CaM/Ca2+ {active, form 1} = complex of Ca2+, CaM {O4'-phospho-L-tyrosine at 99}
Followed by: step 2, step 3

Reaction 2: Complex assembly
Equation: CaM/Ca2+ {active, form 1} + Calcineurin A alpha-beta B1 + CHP1 -> Calcineurin A alpha-beta B1/CHP1 {inactive} + CaM/Ca2+/Calcineurin A alpha-beta B1 {active, form 2}
Where:
  Calcineurin A alpha-beta B1 = any of Calcineurin A alpha B1, Calcineurin A beta B1
  Calcineurin A alpha-beta B1/CHP1 {inactive} = complex of Calcineurin A alpha-beta B1, CHP1
  CaM/Ca2+/Calcineurin A alpha-beta B1 {active, form 2} = complex of Calcineurin A alpha-beta B1, Ca2+, CaM {O4'-phospho-L-tyrosine at 99}
PMID: 10593895
Followed by: step 5

Reaction 3: Complex assembly
Equation: CaM/Ca2+ {active, form 1} + Calcineurin A alpha-beta B1 -> CaM/Ca2+/Calcineurin A alpha-beta B1 {active, form 2}
PMID: 293720
Followed by: step 5

Reaction 4
Equation: NFAT1-c-4 (NFATC2) -> NFAT1-c-4 (NFATC2) {inactive}
Compartment: cytoplasm
Catalysed by: Serine/Threonine Kinases
Followed by: step 5

Reaction 5
Equation: NFAT1-c-4 (NFATC2) {inactive} [cytoplasm] -> NFAT1-c-4-active (NFATC2) {active} [nucleus]
Catalysed by: CaM/Ca2+/Calcineurin A alpha-beta B1 {active, form 2}
Where:
  NFAT1-c-4-active (NFATC2) {active} = any of NFATc (NFATC1) {active}, NFAT1 (NFATC2) {active, O-phospho-L-serine at 53, O-phospho-L-serine at 56, O-phospho-L-serine at 99, O-phospho-L-threonine at 116, O-phospho-L-serine at 168, O-phospho-L-serine at 236, O-phospho-L-serine at 243, O-phospho-L-serine at 363, sumoylated lysine at 682, sumoylated lysine at 895}, NFAT4 (NFATC3) {active}
PMID: 1377362, 1715516
Followed by: step 18, step 6, step 7

Reaction 6: Complex assembly
Equation: Fos {active, O-phospho-L-threonine at 232, O-phospho-L-threonine at 325, O-phospho-L-threonine at 331, O-phospho-L-serine at 374} + ICER1 + Jun {active, O-phospho-L-serine at 63, O-phospho-L-serine at 73} + NFAT1-c-4-active (NFATC2) {active} -> JUN/FOSNFAT1-c-4 {active} + NFAT1-c-4/ICER1 {active}
Compartment: nucleus
Where:
  JUN/FOSNFAT1-c-4 {active} = complex of Fos {O-phospho-L-serine, O-phospho-L-threonine}, Jun {O-phospho-L-serine at 63, O-phospho-L-serine at 73}, NFAT1-c-4-active (NFATC2) {active}
  NFAT1-c-4/ICER1 {active} = complex of NFAT1-c-4-active (NFATC2) {active}, ICER1
PMID: 9545284
Followed by: step 8, step 9, step 10, step 11, step 12, step 13, step 14, step 15, step 16, step 17

Reaction 7: Complex assembly
Equation: Fos {active, O-phospho-L-threonine at 232, O-phospho-L-threonine at 325, O-phospho-L-threonine at 331, O-phospho-L-serine at 374} + Jun {active, O-phospho-L-serine at 63, O-phospho-L-serine at 73} + NFAT1-c-4-active (NFATC2) {active} + p21SNFT (BATF3) -> JUN/FOSNFAT1-c-4 {active} + JUN/NFAT1-c-4/p21SNFT {active}
Compartment: nucleus
Where:
  JUN/NFAT1-c-4/p21SNFT {active} = complex of Jun {O-phospho-L-serine at 63, O-phospho-L-serine at 73}, NFAT1-c-4-active (NFATC2) {active}, p21SNFT (BATF3)
PMID: 10878360, 8397339
Followed by: step 8, step 9, step 10, step 11, step 12, step 13, step 14, step 15, step 16, step 17

Reaction 8: Gene expression
Product: CD40LG
Positive regulators: JUN/FOSNFAT1-c-4 {active} [nucleus]
PMID: 11254715

Reaction 9: Gene expression
Product: IL4
Compartment: extracellular region
Positive regulators: JUN/FOSNFAT1-c-4 {active} [nucleus]
PMID: 10970869, 8284217

Reaction 10: Gene expression
Product: GM-CSF (CSF2)
Compartment: extracellular region
Positive regulators: JUN/FOSNFAT1-c-4 {active} [nucleus]
PMID: 7891702, 8240350

Reaction 11: Gene expression
Product: IFN-gamma (IFNG)
Compartment: extracellular region
Positive regulators: JUN/FOSNFAT1-c-4 {active} [nucleus]
PMID: 8623163

Reaction 12: Gene expression
Product: IL2
Compartment: extracellular region
Positive regulators: JUN/FOSNFAT1-c-4 {active} [nucleus]
Inhibited by: JUN/NFAT1-c-4/p21SNFT {active} [nucleus]
PMID: 10878360, 8397339, 1737937

Reaction 13: Gene expression
Product: FASLG
Compartment: extracellular region
Positive regulators: JUN/FOSNFAT1-c-4 {active} [nucleus]
PMID: 10970869

Reaction 14: Gene expression
Product: IL2
Compartment: extracellular region
Positive regulators: JUN/FOSNFAT1-c-4 {active} [nucleus]
Inhibited by: NFAT1-c-4/ICER1 {active} [nucleus]
PMID: 8397339, 1737937, 9545284

Reaction 15: Gene expression
Product: COX-2 (PTGS2)
Positive regulators: JUN/FOSNFAT1-c-4 {active} [nucleus]
PMID: 10816557

Reaction 16: Gene expression
Product: IL-3 (IL3)
Compartment: extracellular region
Positive regulators: Oct-1 (POU2F1) [nucleus] | JUN/FOSNFAT1-c-4 {active} [nucleus]
PMID: 9047239

Reaction 17: Gene expression
Product: IL2R alpha (IL2RA)
Compartment: integral to membrane
Positive regulators: JUN/FOSNFAT1-c-4 {active} [nucleus]
PMID: 12065418

Reaction 18: Complex assembly
Equation: JunB + NFAT1-c-4-active (NFATC2) {active} [nucleus] + Fra1 (FOSL1) -> JUNB/Fra1/NFAT1-c-4 {active} [nucleus]
Where:
  JUNB/Fra1/NFAT1-c-4 {active} = complex of JunB, NFAT1-c-4-active (NFATC2) {active}, Fra1 (FOSL1)
PMID: 8441422

Reaction 19: Complex assembly
Equation: Calcineurin A alpha-beta B1 + AKAP79 (AKAP5) + PKA (PRKACA) {active} -> Calcineurin A alpha-beta B1/AKAP79/PKA {inactive}
Where:
  Calcineurin A alpha-beta B1/AKAP79/PKA {inactive} = complex of Calcineurin A alpha-beta B1, AKAP79 (AKAP5), PKA (PRKACA) {active}
PMID: 7528941

Reaction 20: Complex assembly
Equation: Calcineurin A alpha-beta B1 + FKBP12/FK506 -> Calcineurin A alpha-beta B1/FKBP12/FK506 {inactive}
Catalysed by: Ca2+ [cytoplasm]
Where:
  FKBP12/FK506 = complex of FKBP12 (FKBP1A), FK506
  Calcineurin A alpha-beta B1/FKBP12/FK506 {inactive} = complex of Calcineurin A alpha-beta B1, FKBP12 (FKBP1A), FK506
PMID: 1715244

Reaction 21: Complex assembly
Equation: Calcineurin A alpha-beta B1 + DSCR1 (RCAN1) {O-phospho-L-serine at 158, O-phospho-L-serine at 162} -> Calcineurin A alpha-beta B1/DSCR1 {inactive}
Where:
  Calcineurin A alpha-beta B1/DSCR1 {inactive} = complex of Calcineurin A alpha-beta B1, DSCR1 (RCAN1)
PMID: 16406492, 12925851, 10861295, 12809556

Reaction 22: Complex assembly
Equation: Calcineurin A alpha-beta B1 + DSCR1L1 (RCAN2) -> Calcineurin A alpha-beta B1/DSCR1L1 {inactive}
Where:
  Calcineurin A alpha-beta B1/DSCR1L1 {inactive} = complex of Calcineurin A alpha-beta B1, DSCR1L1 (RCAN2)
PMID: 10861295

Reaction 23: Complex assembly
Equation: Calcineurin A alpha-beta B1 + CABIN1 {active, phosphorylated residue} -> Calcineurin A alpha-beta B1/CABIN1 {inactive}
Where:
  Calcineurin A alpha-beta B1/CABIN1 {inactive} = complex of Calcineurin A alpha-beta B1, CABIN1 {phosphorylated residue}
PMID: 9660798, 9655484

Participating genes (27): AKAP5, BATF3, CABIN1, CD40LG, CHP1, CSF2, FASLG, FKBP1A, FOS, FOSL1, IFNG, IL2, IL2RA, IL3, IL4, JUN, JUNB, NFATC1, NFATC2, NFATC3, O75519, P62158, POU2F1, PRKACA, PTGS2, RCAN1, RCAN2